Aluminum oxide Drug Metabolism Action Pathway (PW146360)

Organism: Homo sapiens
Category: Drug Action

Compounds and other labels in the diagram
Aluminum